Reaction: 3,4-dihydroxyphenylacetate (MNXM645) + O2 (MNXM735438) = 2-Hydroxy-5-carboxymethylmuconate-Semialdehyde (MNXM730492)
Not balanced or not checked.
Compounds:
- 3,4-dihydroxyphenylacetate (MNXM645; chebi:17612), C8H7O4, charge -1, SMILES O=C([O-])CC1=CC=C(O)C(O)=C1
- O2 (MNXM735438; chebi:15379), O2, charge 0, SMILES O=O
- 2-Hydroxy-5-carboxymethylmuconate-Semialdehyde (MNXM730492; biggM:5cmhmsa)

The same reaction in each source database:
- BiGG: H+ + 2-Hydroxy-5-carboxymethylmuconate-Semialdehyde = O2 O2 + 3-4-Dihydroxyphenylacetate

Names: 3 4 dihydroxyphenylacetate 2 3 dioxygenase; 3,4-dihydroxyphenylacetate 2,3-dioxygenase
EC numbers: 1.13.11.15 (3,4-dihydroxyphenylacetate 2,3-dioxygenase)
Source identifiers: BiGG 34DHPACDO, BiGG DHPDO
MetaNetX MNXR152601
